Text mining of the figure suggests these Homo sapiens genes: WRN, PNKP, XRCC4, PARP1, XRCC3, RAD52, RAD51, BRCA2, BRCA1
Text mining of the figure suggests these Mus musculus genes: Tim, Wrn, Pnkp, Xrcc4, Parp1, Xrcc3, Rad52, Rad51, Rad50, Brca2, Brca1

Caption: Balancing DSB repair through multiple mechanisms throughout the cell cycle. (A) cNHEJ and alt-EJ can occur at any phase of the cell cycle while HR and SSA are restricted to the S and G2 phase. (B) cNHEJ is initiated with Ku70/80 heterodimer recognizing and protecting the broken DNA ends, then recruits additional proteins to trim the ends and ligate gaps. Without the protection from Ku70/80, broken ends are subjected to resection. When there are limited amounts of resection, mediated by PARP1, the alt-EJ pathway is taken, resulting in annealing at microhomologies which can potentially cause multiple indels. With extensive end resection, HR and SSAare initiated by the MRN complex to make single stranded regions that allow recruitment of DNA repair proteins to mediate strand invasion and annealing at long homologies, respectively. The SSA pathway results in large deletions. Created with Biorender.com.
Paper: DNA double-strand breaks repair in cancer: A path to achieving precision medicine. Taneisha Gillyard, et al. Int Rev Cell Mol Biol. ;364:111-137. PMC8802208, F1
Pathway figure: DSB repair pathway choice
